L-tryptophan biosynthesis in Synechococcus sp. (strain CC9902)

Class: Amino-acid biosynthesis

Sub-pathway: L-tryptophan from chorismate
Step 2 of 5: Anthranilate phosphoribosyltransferase, gene trpD (Syncc9902_1308), UniProt Q3AXD5, EC 2.4.2.18
  N-(5-phospho-beta-D-ribosyl)anthranilate + diphosphate = 5-phospho-alpha-D-ribose 1-diphosphate + anthranilate [RHEA:11768]
  Cofactors: Mg(2+)
  Evidence for the pathway: by sequence model
Step 4 of 5: Indole-3-glycerol phosphate synthase, gene trpC (Syncc9902_1529), UniProt Q3AV87, EC 4.1.1.48
  1-(2-carboxyphenylamino)-1-deoxy-D-ribulose 5-phosphate + H(+) = (1S,2R)-1-C-(indol-3-yl)glycerol 3-phosphate + CO2 + H2O [RHEA:23476]
  Evidence for the pathway: by sequence model
Step 5 of 5: Tryptophan synthase alpha chain, gene trpA (Syncc9902_0896), UniProt Q3AYG5, EC 4.2.1.20
  (1S,2R)-1-C-(indol-3-yl)glycerol 3-phosphate + L-serine = D-glyceraldehyde 3-phosphate + L-tryptophan + H2O [RHEA:10532]
  Function: The alpha subunit is responsible for the aldol cleavage of indoleglycerol phosphate to indole and glyceraldehyde 3-phosphate.
  Evidence for the pathway: by sequence model
Step 5 of 5: Tryptophan synthase beta chain, gene trpB (Syncc9902_2098), UniProt Q3AW11, EC 4.2.1.20
  (1S,2R)-1-C-(indol-3-yl)glycerol 3-phosphate + L-serine = D-glyceraldehyde 3-phosphate + L-tryptophan + H2O [RHEA:10532]
  Cofactors: pyridoxal 5'-phosphate
  Evidence for the pathway: by sequence model
